5-Hydroxyindolepyruvate
KEGG compound C05646

[Properties]
* Formula: C11H9NO4
* Exact mass: 219.0532
* Mol weight: 219.19

[Reactions]
* 5-Hydroxy-L-tryptophan + 2-Oxoglutarate <=> 5-Hydroxyindolepyruvate + L-Glutamate (R02700, EC 2.6.1.27)

[Pathways]
* Tryptophan metabolism (map00380)
* Metabolic pathways (map01100)

[Cross-references]
* PubChem: 7957
* ChEBI: 27597
* NIKKAJI: J2.756.640E
